glycerol-2-phosphatase
EC 3.1.3.19
Class: Hydrolases > Acting on ester bonds > Phosphoric-monoester hydrolases
Systematic name: glycerol-2-phosphate phosphohydrolase
Also called: beta-glycerophosphatase; beta-glycerophosphate phosphatase; 2-glycerophosphatase

Reaction:
* glycerol 2-phosphate + H2O = glycerol + phosphate

Reactions in KEGG:
* Glycerol 2-phosphate + H2O <=> Glycerol + Orthophosphate (R01043)

Substrates:
* glycerol 2-phosphate; H2O

Products:
* glycerol; phosphate

History:
* EC 3.1.3.19 created 1965

References:
* Schmidt G. Nonspecific acid phosphomonoesterases. In: Boyer PD, Lardy H, Myrback K (eds). The Enzymes. 2nd ed. Vol. 5. New York: Academic Press; 1961. p. 37-47.
* TSUBOI KK et al. Acid phosphatase.  VII.  Yeast phosphomonoesterase; isolation procedure and stability characteristics. J Biol Chem 224:621-35 (1957) PMID:13405892
